L-dopa
Type: small molecule
Organism: Homo sapiens
Identifier: CHEBI:15765

Curated causal relations that act on it:
- TH (Tyrosine 3-monooxygenase) up-regulates the quantity of L-dopa (small molecule) by chemical modification.
  Evidence (NBK536726; Homo sapiens; brain): Tyrosine produced in the liver is then transported by an active transport mechanism into the dopaminergic neurons within the brain. This is followed by the conversion of L-tyrosine into L-DOPA through hydroxylation at the phenol ring by the enzyme tyrosine hydroxylase (TH).
- tyrosine (small molecule) up-regulates the quantity of L-dopa (small molecule) as its precursor.
  Evidence (NBK536726; Homo sapiens; brain): Tyrosine produced in the liver is then transported by an active transport mechanism into the dopaminergic neurons within the brain. This is followed by the conversion of L-tyrosine into L-DOPA through hydroxylation at the phenol ring by the enzyme tyrosine hydroxylase (TH).
- DDC (Aromatic-L-amino-acid decarboxylase) down-regulates the quantity of L-dopa (small molecule) by chemical modification.
  Evidence (NBK536726; Homo sapiens; brain): Subsequently, L-DOPA is converted into 3,4-dihydroxyphenethylamine (dopamine) through decarboxylation by the enzyme L-3,4-dihydroxyphenylalanine decarboxylase (DOPA decarboxylase) in the pre-synaptic terminal